# TIM22 mitochondrial inner membrane twin-pore carrier translocase complex
Organism: Saccharomyces cerevisiae S288C
Complex Portal accession: CPX-1629
Also called: Mitochondrial import inner membrane translocase; TIM22 complex

Mediates the insertion and lateral release of multi-spanning membrane precursor proteins into the mitochondrial inner membrane in a membrane potential-dependent manner following translocation into the mitochondrion. Most mitochondrial proteins are synthesized in the cytosol, imported into mitochondria, sorted to one of the four submitochondrial compartments, where they function, and attain their functional native conformation, which is often facilitated by assembly into the membrane or a multiprotein complex.

Properties: TIM22 forms an insertion channel which probably accommodates loop structures of transmembrane segments of substrate membrane proteins. TIM54 is required for assembly and stability of the complex. TIM12 provides an interaction site for a portion of the TIM9-TIM10 complex (CPX-2268) at the inner membrane. M. W. = 300 kDA.

Gene Ontology: TIM22 mitochondrial import inner membrane insertion complex (GO:0042721); mitochondrial inner membrane (GO:0005743); protein import into mitochondrial inner membrane (GO:0045039)

Components:
TIM9 (Mitochondrial import inner membrane translocase subunit TIM9, UniProt O74700), 3 copies
TIM12 (Mitochondrial import inner membrane translocase subunit TIM12, UniProt P32830)
TIM54 (Mitochondrial import inner membrane translocase subunit TIM54, UniProt P47045)
TIM10 (Mitochondrial import inner membrane translocase subunit TIM10, UniProt P87108), 3 copies
TIM18 (Mitochondrial import inner membrane translocase subunit TIM18, UniProt Q08749)
TIM22 (Mitochondrial import inner membrane translocase subunit TIM22, UniProt Q12328)

Evidence: physical interaction evidence used in manual assertion (ECO:0000353); intact:EBI-1212780
References: PMID 10648604